Reaction: ATP + 6-Phosphogluco-Maltodextrins + H2O = AMP + phosphate
Not balanced or not checked.
Compounds:
- ATP (MNXM3; chebi:30616), C10H12N5O13P3, charge -4, SMILES NC1=NC=NC2=C1N=CN2[C@@H]1O[C@H](COP(=O)([O-])OP(=O)([O-])OP(=O)([O-])[O-])[C@@H](O)[C@H]1O
- 6-Phosphogluco-Maltodextrins (MNXM726188; seedM:cpd22191), C18H28O15*4, charge 0, SMILES [*]OC[C@H]1O[C@H](O[C@H]2[C@H](O)[C@@H](O)[C@@H](O[C@H]3[C@H](O)[C@@H](O)C(O)O[C@@H]3CO[*])O[C@@H]2CO[*])[C@H](O)[C@@H](O)[C@@H]1[*]
- H2O (WATER; mnx:WATER), H2O, charge 0, SMILES [H]O[H]
- AMP (MNXM728294; chebi:456215), C10H12N5O7P, charge -2, SMILES NC1=NC=NC2=C1N=CN2[C@@H]1O[C@H](COP(=O)([O-])[O-])[C@@H](O)[C@H]1O
- phosphate (MNXM9; chebi:43474), HO4P, charge -2, SMILES [H]OP(=O)([O-])[O-]

The same reaction in each source database:
- ModelSEED: H2O + ATP + 6-Phosphogluco-Maltodextrins = Phosphate + AMP

Names: phosphoglucan, water dikinase
EC numbers: 2.7.9.5 (phosphoglucan, water dikinase)
Source identifiers: ModelSEED rxn40825
MetaNetX MNXR183691
